11 reactions in ModelSEED biochemistry, ordered through shared intermediates.

1. GDP mannose-phosphatidyl-myo-inositol alpha-mannosyltransferase (rxn17608): GDP-mannose + Phosphatidylinositol <=> GDP + H+ + 1-phosphatidyl-myo-inositol 2-mannose. EC 2.4.1.57
2. unnamed reaction (rxn43234): GDP-mannose + 1-phosphatidyl-myo-inositol 2-mannose <=> GDP + H+ + CPD-19886. EC 2.4.1.346
3. unnamed reaction (rxn47658): ACYL-COA + CPD-19886 <=> CoA + Phosphatidyl-myo-inositol-Man-6-acyl-Man
4. unnamed reaction (rxn42967): GDP-mannose + Phosphatidyl-myo-inositol-Man-6-acyl-Man <=> GDP + H+ + AcPIM3. EC 2.4.1.M20
5. unnamed reaction (rxn46134): beta-D-Mannosylphosphodecaprenol + AcPIM3 <=> H+ + Decaprenol phosphate + AcPIM4. EC 2.4.1.M24
6. unnamed reaction (rxn43812): GDP-mannose + Decaprenol phosphate <=> GDP + beta-D-Mannosylphosphodecaprenol. EC 2.4.1.M22
7. unnamed reaction (rxn42475): beta-D-Mannosylphosphodecaprenol + AcPIM5 <=> H+ + Decaprenol phosphate + AcPIM6. EC 2.4.1.M21
8. unnamed reaction (rxn40686): GDP-mannose + L-1-phosphatidyl-inositols <=> GDP + H+ + 1-phosphatidyl-myo-inositol 2-mannose. EC 2.4.1.345
9. unnamed reaction (rxn45478): 1-phosphatidyl-myo-inositol 2-mannose + ACYL-COA <=> CoA + Phosphatidyl-myo-inositol-6-acyl-mannose. EC 2.3.1.265
10. unnamed reaction (rxn45977): GDP-mannose + Phosphatidyl-myo-inositol-6-acyl-mannose <=> GDP + H+ + Phosphatidyl-myo-inositol-Man-6-acyl-Man
11. unnamed reaction (rxn48443): beta-D-Mannosylphosphodecaprenol + AcPIM4 <=> H+ + Decaprenol phosphate + AcPIM5. EC 2.4.1.M23

The MetaCyc pathway above is phosphatidylinositol mannoside biosynthesis.
Classes: Glycolipid Biosynthesis; Fatty Acid and Lipid Biosynthesis